Washc3 (MGI:MGI:1914532)
Organism: Mus musculus
Type: Gene Ontology causal activity model

Annotated activities:
- Washc3 has no recorded molecular function [no data found: GO_REF:0000015]
Other statements:
- Washc3 (part of WASH complex) [direct assay: PMID 27390154]